CLTB (clathrin light chain B)
Homo sapiens, PhosphoSitePlus regulatory sites

Protein type: Vesicle
UniProt: P09497

Modified sites with a known effect (1):
- S205 phosphorylation: LCDFNPKsSKQCKDV | domain Clathrin_lg_ch | process: endocytosis, induced | protein binding: CHCHD1 (induced) | note: discriminator for endocytosis of a subset of cargoes | PMID 22704991
